EC 4.2.3.179: guaia-4,6-diene synthase (BRENDA)

Li, Y.; Chen, F.; Li, Z.; Li, C.; Zhang, Y. Identification and functional characterization of sesquiterpene synthases from Xanthium strumarium (2016), Plant Cell Physiol., 57, 630-641 .
Organisms: Xanthium strumarium
Protein: TPS2 (A0A142BX74)
Natural substrates and products: (2E,6E)-farnesyl diphosphate -> guaia-4,6-diene + diphosphate
Source tissue: leaf (high expression rate); root (low expression rate); stem (high expression rate); trichome (glandular trichome, high expression rate)
Variants: a deletion of two A bases in the TPS2 cDNA from the Hubei-cultivar, leads to a truncated protein that lacks activity
Cloning: expression in Saccharomyces cerevisiae
Names used: TPS2